octabromobiphenyl
Rattus norvegicus, Comparative Toxicogenomics Database, MeSH C011048

Octabromobiphenyl analog results in increased phosphorylation of protein:
- Mapk3 (PMID 20171977)
